Nicotine: biotransformation pathway (enviPath, EAWAG-BBD)

Nicotine is the primary alkaloid found in tobacco plants. Nearly everyone knows that it causes the addictive nature of cigarettes, cigars and snuff - some still experience this first hand. Less known is that nicotine, under the names Nico-Fume, Black Leaf 40 (a 40% solution of nicotine), Tendust and others, can be used as an insecticide. This practice is rare within the United States yet much is still sold outside the US for this purpose. In Arthrobacter nicotinovorans ([http://www.ncbi.nlm.nih.gov/pubmed/7815950|Grether-Beck et al., 1994]) and Arthrobacter oxydans ([http://www.ncbi.nlm.nih.gov/pubmed/5835946|Gherna et al., 1965]), nicotine is converted to both (S)-6-Hydroxynicotine and (R)-6-Hydroxynicotine by nicotine dehydrogenase. Stereospecific enzymes (S)-6-hydroxynicotine oxygenase and (R)-6-hydroxynicotine oxygenase catalyze the formation of 6-hydroxypseudooxynicotine which is degraded through 2,6-dihydroxypyridine ([http://www.ncbi.nlm.nih.gov/pubmed/7815950|Grether-Beck et al., 1994]). Pseudomonas sp. strains P-34 and JTS-006 convert 6-hydroxypseudooxynicotine to 6-hydroxy-3-succinoylpyridine, which forms 2,5- (rather than 2,6-) dihydroxypyridine ([http://www.ncbi.nlm.nih.gov/pubmed/5835946|Gherna et al., 1965]). Pseudomonas putida biotype A strain S16 uses a varient of this pathway. It delays 6-hydroxylation of the aromatic ring until the formation of 3-succinoylpyridine. This is hydroxylated to form 6-hydroxy-3-succinoylpyridine, and the remaining pathway for that is as shown here ([http://www.ncbi.nlm.nih.gov/pubmed/17464070|Wang et al., 2007]). The three end products of this degradation as shown here are Maleamate, 4-Aminobutyrate, and 2,6-Dihydroxy-N-methylmyosmine. The metabolism of Maleamate and 4-Aminobutyrate continue through regular microbial channels. 2,6-Dihydroxy-N-methylmyosmine formed spontaneously from 2,6-Dihydroxypseudooxynicotine is reported as metabolically inactive in this species. Organisms which can initiate the pathway are given, but other organisms may also carry out later steps. Follow the links for more information on compounds or reactions.

Transformation steps:
1. (RS)-Nicotine (CN1CCCC1C2=CC=CN=C2) => (S)-6-Hydroxynicotine (CN1CCC[C@H]1C2=CC=C(N=C2)O)
2. (RS)-Nicotine (CN1CCCC1C2=CC=CN=C2) => (R)-6-Hydroxynicotine (CN1CCC[C@@H]1C2=CC=C(N=C2)O)
3. Succinic semialdehyde (C(CC(=O)[O-])C=O) => Succinate (C(CC(=O)[O-])C(=O)[O-]); rule bt0003-1196 SMIRKS [H][#6:1](-[#6:5])=[O:4]>>[#6:5]-[#6:1](-[#8-])=[O:4]
4. 4-Methylaminobutyrate (CNCCCC(=O)[O-]) => Methylamine (CN)
5. 4-Methylaminobutyrate (CNCCCC(=O)[O-]) => 4-aminobutanoate (C(CC(=O)[O-])CN); rule bt0063-3938 SMIRKS [#1,#6:6][#7;X3;!$(NC1CC1)!$([N][C]=O)!$([!#8]CNC=O):1]([#1,#6:7])[#6;A;X4:2][H:3]>>[#1,#6:6][#7;X3:1]([#1,#6:7])[H:3].[#6;A:2]=O
6. 4-Methylaminobutyrate (CNCCCC(=O)[O-]) => Carbon Dioxide (C(=O)=O)
7. (S)-6-Hydroxynicotine (CN1CCC[C@H]1C2=CC=C(N=C2)O) => 6-Hydroxypseudooxynicotine (CNCCCC(=O)C1=CC=C(N=C1)O); rule bt0063-3938 SMIRKS [#1,#6:6][#7;X3;!$(NC1CC1)!$([N][C]=O)!$([!#8]CNC=O):1]([#1,#6:7])[#6;A;X4:2][H:3]>>[#1,#6:6][#7;X3:1]([#1,#6:7])[H:3].[#6;A:2]=O
8. (R)-6-Hydroxynicotine (CN1CCC[C@@H]1C2=CC=C(N=C2)O) => 6-Hydroxypseudooxynicotine (CNCCCC(=O)C1=CC=C(N=C1)O); rule bt0063-3938 SMIRKS [#1,#6:6][#7;X3;!$(NC1CC1)!$([N][C]=O)!$([!#8]CNC=O):1]([#1,#6:7])[#6;A;X4:2][H:3]>>[#1,#6:6][#7;X3:1]([#1,#6:7])[H:3].[#6;A:2]=O
9. 6-Hydroxypseudooxynicotine (CNCCCC(=O)C1=CC=C(N=C1)O) => 2,6-Dihydroxypseudooxynicotine (CNCCCC(=O)C1=CC=C(N=C1O)O)
10. 6-Hydroxypseudooxynicotine (CNCCCC(=O)C1=CC=C(N=C1)O) => 6-Hydroxy-3-succinoylpyridine (C1=C(C=NC(=C1)O)C(=O)CCC(=O)[O-])
11. 2,6-Dihydroxypseudooxynicotine (CNCCCC(=O)C1=CC=C(N=C1O)O) => 2,6-Dihydroxy-N-methylmysosmine (CN1CCC=C1C2=C(N=C(C=C2)O)O)
12. 2,6-Dihydroxypseudooxynicotine (CNCCCC(=O)C1=CC=C(N=C1O)O) => 2,6-Dihydroxypyridine (C1=CC(=NC(=C1)O)O); rule bt0153-3078 SMIRKS [#8:11]([H])-[c:6]1[c:5][c:4][c:1]([c:10][n:9]1)-[#6:2](-[#1,#6:7])=[O:8]>>[#8:11]([H])-[c:6]1[c:5][c:4][c:1][c:10][n:9]1.[#8-]-[#6:2](-[#1,#6:7])=[O:8]
13. 6-Hydroxy-3-succinoylpyridine (C1=C(C=NC(=C1)O)C(=O)CCC(=O)[O-]) => 2,5-Dihydroxypyridine (C1=C(C=NC(=C1)O)O)
14. 2,6-Dihydroxypyridine (C1=CC(=NC(=C1)O)O) => 2,3,6-Trihydroxypyridine (C1=C(C(=NC(=C1)O)O)O)
15. 2,5-Dihydroxypyridine (C1=C(C=NC(=C1)O)O) => N-Formylmaleamate (C(=C/C(=O)[O-])/C(=O)NC=O)
16. 2,3,6-Trihydroxypyridine (C1=C(C(=NC(=C1)O)O)O) => Maleamate (C(=C/C(=O)[O-])/C(=O)N)
17. N-Formylmaleamate (C(=C/C(=O)[O-])/C(=O)NC=O) => Formate (C(=O)[O-])